Type: synthetic organic

Targets:
ghrelin receptor [GHSR] (agonist, partial agonist; pEC50 9.5; human; IP3 accumulation; PMID 18923064)
ghrelin receptor [GHSR] (agonist, partial agonist; pIC50 8.9; human; PMID 11741481)

Ligand: SM-130,686